Reaction catalysed:
- a 3'-end 2',3'-cyclophospho-ribonucleotide-RNA + H2O = a 3'-end 2'-phospho-ribonucleotide-RNA + H(+)
Rhea reactions: a 3'-end 2',3'-cyclophospho-ribonucleotide-RNA + H2O = a 3'-end 2'-phospho-ribonucleotide-RNA + H(+) (RHEA:11828)

Swiss-Prot proteins (12 in 12 organisms):
- Aeropyrum pernix (strain ATCC 700893 / DSM 11879 / JCM 9820 / NBRC 100138 / K1): APE_1792 (Q9YB03)
- Aquifex aeolicus (strain VF5): aq_768 (O66967)
- Archaeoglobus fulgidus (strain ATCC 49558 / DSM 4304 / JCM 9628 / NBRC 100126 / VC-16): AF_2157 (O28125)
- Bacillus subtilis (strain 168): ytlP (O34570)
- Escherichia coli (strain K12): thpR (P37025)
- Geobacillus stearothermophilus (Bacillus stearothermophilus): Q45633
- Methanocaldococcus jannaschii (strain ATCC 43067 / DSM 2661 / JAL-1 / JCM 10045 / NBRC 100440) (Methanococcus jannaschii): MJ1568 (Q58963)
- Methanothermobacter thermautotrophicus (strain ATCC 29096 / DSM 1053 / JCM 10044 / NBRC 100330 / Delta H) (Methanobacterium thermoautotrophicum): MTH_583 (O26683)
- Pyrococcus furiosus (strain ATCC 43587 / DSM 3638 / JCM 8422 / Vc1): PF0027 (Q8U4Q3)
- Pyrococcus horikoshii (strain ATCC 700860 / DSM 12428 / JCM 9974 / NBRC 100139 / OT-3): PH0099 (O57823)
- Thermotoga maritima (strain ATCC 43589 / DSM 3109 / JCM 10099 / NBRC 100826 / MSB8): TM_1860 (Q9X2H4)
- Thermus thermophilus (strain ATCC 27634 / DSM 579 / HB8): TTHA1819 (Q5SHB1)

This is EC 3.1.4.58, RNA 2',3'-cyclic 3'-phosphodiesterase.
Class: Hydrolases (EC 3.-.-.-) > Acting on ester bonds (EC 3.1.-.-) > Phosphoric diester hydrolases (EC 3.1.4.-)
Comments:
- The enzyme hydrolyzes RNA 2',3'-cyclic phosphodiester to an RNA 2'-phosphomonoester.
- In vitro the enzyme can also ligate tRNA molecules with 2',3'-cyclic phosphate to tRNA with 5'-hydroxyl termini, forming a 2'-5' phosphodiester linkage.
- However, the ligase activity is unlikely to be relevant in vivo.
